Type: chemical
Organism: Homo sapiens

Targets:
[this chemical] down-regulates HTR2B by chemical inhibition. Other

Regulator: 4-(4-fluoronaphthalen-1-yl)-6-isopropylpyrimidin-2-amine
Identifier: CID:196968